Module: Multidrug resistance, efflux pump MepA
KEGG module M00705
Class: Signature modules > Gene set > Drug resistance

Required orthologs, block by block
1) MarR family transcriptional regulator, repressor for mepA (mepR, K18909)
2) MATE family, multidrug efflux pump (mepA, K18908)

Logical definition
K18909 K18908

Organisms with the complete set
* 225 genomes: Bacteria 225
* Including Sulfitobacter donghicola, Niallia circulans, Niallia taxi, Lysinibacillus sp. CD3-6, Psychrobacillus glaciei, Gottfriedia acidiceleris

Comment
* Resistance mechanism: limitation of drug accumulation as a result of active drug efflux

References
* McAleese F et al. A novel MATE family efflux pump contributes to the reduced susceptibility of laboratory-derived Staphylococcus aureus mutants to tigecycline. Antimicrob Agents Chemother 49:1865-71 (2005) doi:10.1128/AAC.49.5.1865-1871.2005
* Schindler BD et al. Functional consequences of substitution mutations in MepR, a repressor of the Staphylococcus aureus MepA multidrug efflux pump gene. J Bacteriol 195:3651-62 (2013) doi:10.1128/JB.00565-13
* Fernandez L and Hancock RE. Adaptive and mutational resistance: role of porins and efflux pumps in drug resistance. Clin Microbiol Rev 25:661-81 (2012) doi:10.1128/CMR.00043-12
